Pathway figure: EIF4A3-induced circ_0084615 contributes to the progression of colorectal cancer via miR-599/ONECUT2 pathway
Paper: EIF4A3-induced circ_0084615 contributes to the progression of colorectal cancer via miR-599/ONECUT2 pathway. Zhipeng Jiang, et al. J Exp Clin Cancer Res. 2021;40:227. PMC8273970, F10
Possible Homo sapiens genes, matched automatically to the figure's text: ASPH, EIF4A3, MIR599, AGO2, ONECUT2, ZEB2, CDH1, VEGFA

Caption: Schematic diagram of EIF4A3-mediated circ_0084615 in regulating CRC tumorigenesis and metastasis
